# VCL
Organism: Homo sapiens
Protein name: Vinculin

Receptors in cell-cell communication lists:
- ITGB5 (Integrin beta-5): listed by CellTalkDB, LIANA consensus, LRdb, OmniPath ligrecextra; PMID 32196115
- ALK (ALK tyrosine kinase receptor): listed by CellTalkDB, LIANA consensus; PMID 21213368